Pathway figure: MiRNAs biogenesis pathway
Paper: Non-coding RNAs in Exosomes: New Players in Cancer Biology. Miguel Silva, et al. Curr Genomics. 2015 Oct;16(5):295-303. PMC4763967, F1
Text mining of the figure suggests these Homo sapiens genes: SCAP, RAN, AGO1, AGO4, AGO2, AGO3
Text mining of the figure suggests these Mus musculus genes: Scap, Ran, Ago1, Ago4, Ago2, Ago3
